Complex: DNMT1-EHMT2-PCNA complex
Species: Homo sapiens
Database: CORUM
Description: DNMT1 and G9a are loaded onto the chromatin simultaneously in a ternary complex with loading factor PCNA during chromatin replication. Direct cooperation between DNMT1 and G9a provides a mechanism of coordinated DNA and H3K9 methylation during cell division (PMID: 17085482).
Synonyms: DNMT1-G9a-PCNA complex
Functions: DNA (cytosine-5-)-methyltransferase activity; nucleus; DNA replication; DNA-methyltransferase activity; histone H3K9 methyltransferase activity; chromosome organization
Drugs: Zebularine is a DNMT1-specific mechanistic inhibitor (PMID: 17085482). The two DNMT inhibitors azacitidine (5-Aza) and decitabine are hypomethylating agents (HMAs) currently approved for clinical use (PMID: 29301553). They are the most commonly used nucleoside agents in cancer. After cellular uptake, the first limiting step is the ATP-dependent phosphorylation of nucleosides to form monophosphorylated nucleotides. These monophosphorylated nucleotides are incorporated into DNA in the place of cytosine. Then, DNMTs recognize the azacytosine-guanine dinucleotide and catalyze the methylation reaction by forming a covalent bond with the cytosine ring. The covalent complex at C6 cannot be resolved through b-elimination, because of the presence of a nitrogen atom at position 5. Covalently trapped DNMTs are degraded, resulting in the depletion of cellular DNMTs (PMID: 34452630).
Cell line: HeLa cells, HEK293 cells
Purification: coimmunoprecipitation
Reference: PMID 17085482

Subunits (3):
- DNMT1 (DNA methyltransferase 1): DNA (cytosine-5)-methyltransferase 1
- PCNA (proliferating cell nuclear antigen): Proliferating cell nuclear antigen
- EHMT2 (euchromatic histone lysine methyltransferase 2): Histone-lysine N-methyltransferase EHMT2
